Relations of Homo sapiens PDXP-DT in Comparative Toxicogenomics Database, through Pathway Commons

PDXP-DT is affected by sodium arsenite [PMID 34032870].